# Fennel (JP18)
KEGG drug D06683
Also called: Powdered fennel (JP18)

Properties
- Source: Foeniculum vulgare, Illicium verum
- Component: Anethole, Estragole, d-Fenchone, d-,l-Limonene, alpha-Pinene, beta-Pinene, Camphene, gamma-Terpinene, p-Cymene, Camphor, Anisaldehyde, Phenylpropanoid, Phenylpropanoid glycoside, Benzyl alcohol, Benzyl alcohol glycoside, Phenylethanoid, Phenylethanoid glycoside, Anethole glycol glycoside, Monoterpenoid glycoside, Limonene, Anisaldehyde

Efficacy
- Expectorant, Stomachic

Classification
- Therapeutic category of drugs in Japan > 5  Crude drugs and Chinese medicine formulations > 51  Crude drugs > 510  Crude drugs > 5100  Crude drugs
- Classification of Japanese OTC drugs > Agents for digestive organs > 11 Stomachics
- Risk category of Japanese OTC drugs > Third-class OTC drugs > Crude drugs > Fennel
- Traditional Chinese Medicine in Japan > Crude drugs > Drugs for warming the interior > Drugs for warming the interior
- Crude drugs > Dicot plants: asterids > Apiaceae (carrot family)
- Drugs listed in the Japanese Pharmacopoeia > Crude drugs

Comment
- Apiaceae (carrot family)Fennel fruit
- Major component: Anethole
- Therapeutic category: 5100
- Product: D06683<JP>
- Product (mixture): D08708<JP> D08710<JP>

Cross-references
- PubChem: 47208334
